IFH1 (SGD:S000004213)
Organism: Saccharomyces cerevisiae S288C
Type: Gene Ontology causal activity model

Annotated activities:
- IFH1 acts in positive regulation of ribosomal protein gene transcription by RNA polymerase II [PMID 15616569]
- IFH1 acts in subtelomeric heterochromatin formation [PMID 9755194]
- IFH1 has transcription coactivator activity [PMID 15620355]
Other statements:
- IFH1 (located in chromatin) [PMID 15620355]
- IFH1 (located in nucleolus) [PMID 15466158]
- IFH1 (located in nucleus) [PMID 14562095]
- IFH1 (part of CURI complex) [PMID 17452446]